MNXR152561: UDP-alpha-D-glucose:1,2-diacyl-sn-glycerol 3-alpha-D-glucosyltransferase

Reaction: UDP (MNXM1102128) + H(+) (MNXM1) + a 1,2-diacyl-3-O-(alpha-D-glucopyranosyl)-sn-glycerol (MNXM738736) = UDP-alpha-D-glucose (MNXM1364019) + 1,2-Diacyl-sn-glycerol (MNXM738570)
Mass and charge balanced.
EC numbers: 2.4.1.337 (1,2-diacylglycerol 3-alpha-glucosyltransferase)

The same reaction in each source database:
- KEGG R10850 (UDP-alpha-D-glucose:1,2-diacyl-sn-glycerol 3-alpha-D-glucosyltransferase): UDP-glucose + 1,2-Diacyl-sn-glycerol <=> UDP + 1,2-Diacyl-3-alpha-D-glucosyl-sn-glycerol
